Text mining of the figure suggests these Homo sapiens genes: PML, ULK1, ULK2, ATG16L1

Caption: Stages of autophagy. When nutrients and growth factors are abundant, mammalian target of rapamycin complex 1 (mTORC1) associates with and inhibits (T bar, solid line) the ULK1/2-mAtg13-mAtg101-FIP200 complex (ULK complex) by phosphorylation of unc-51-like kinase 1/2 (ULK1/2) and mAtg13. Under starvation and other stress conditions, mTORC1 dissociates (T bar, dotted line) from ULK1/2 leading to its dephosphorylation and allowing it to subsequently phosphorylate focal adhesion kinase family-interacting protein of 200 kDa (FIP200) and mAtg13 triggering (red arrow) the initiation of autophagy. Following initiation, the activated ULK complex participates in the recruitment of additional proteins like Beclin-1, human vacuolar protein sorting-associated protein 34 (hVps34), Atg14-like protein (Atg14L) and p150 that constitute the PI3K complex, which is involved in the nucleation (red arrow) and assembly of an initial double membrane structure, called phagophore, at the site of the autophagic activity. Elongation of the nascent phagophore membrane to form autophagosome is mediated by two ubiquitin-like conjugation systems. In the first system, mAtg12 is covalently bound to mAtg5 assisted by the mAtg7 and mAtg10 enzymes. Subsequently, Atg16L1 associates with the mAtg12-mAtg5 conjugate forming a mAtg12-mAtg5-Atg16L1 complex. The latter promotes (blue arrow) the function of the second system which involves LC3. The initial form of LC3 (pro-LC3) is cleaved by the protease mAtg4 to produce the active cytosolic form LC3-I. LC3-I is then activated by mAtg7 and covalently conjugated to phosphatidylethanolamine (PE) by mAtg3 to form LC3-II, which then associates with the elongated autophagophore and resides in its inner and outer membrane. As autophagosome maturation proceeds p62 identifies and delivers ubiquitinated, misfolded and aggregated proteins or damaged organelles into the autophagosome via its ubiquitin-associated and LC3-binding domains. The mature, closed autophagosome is then fused with lysosomes to form autolysosome. The engulfed cargo into autolysosome, along with p62 and LC3-II, is exposed to the lysosomal hydrolases that degrade it and then degradation products are transferred into the cytosol for further recycling via anabolic procedures. In addition to their cytoplasmic presence, Beclin-1, LC3B and p62 autophagy markers are found in the nucleus through nucleocytoplasmic shuttling (double red arrows), carrying out autophagy and non-autophagy related functions.
Paper: Monitoring Autophagy Immunohistochemically and Ultrastructurally during Human Head and Neck Carcinogenesis. Relationship with the DNA Damage Response Pathway . Sophia Havaki, et al. Int J Mol Sci. 2017 Sep;18(9):1920. PMC5618569, F1
Pathway figure: Stages of autophagy
